gba2 (ZFIN:ZDB-GENE-070522-3)
GO-CAM causal activity model. Organism: Danio rerio.

Annotated activities:
- gba2 has beta-glucosidase activity [direct assay: PMID 26909767]
- gba2 acts causally upstream of or within axonogenesis [mutant phenotype: PMID 23332916]
- gba2 acts causally upstream of or within central nervous system development [mutant phenotype: PMID 23332916]
Other statements:
- gba2 (located in plasma membrane) [direct assay: PMID 26909767]